# nigerose phosphorylase
EC 2.4.1.279
Class: Transferases > Glycosyltransferases > Hexosyltransferases
Systematic name: 3-O-alpha-D-glucopyranosyl-D-glucopyranose:phosphate beta-D-glucosyltransferase
Also called: cphy1874 (gene name)

## Reaction
3-O-alpha-D-glucopyranosyl-D-glucopyranose + phosphate = D-glucose + beta-D-glucose 1-phosphate

## Reactions in KEGG
Nigerose + Orthophosphate <=> D-Glucose + beta-D-Glucose 1-phosphate (R09941)

## Substrates
3-O-alpha-D-glucopyranosyl-D-glucopyranose; phosphate

## Products
D-glucose; beta-D-glucose 1-phosphate

## Comment
The enzymes from Clostridium phytofermentans is specific for nigerose, and shows only 0.5% relative activity with kojibiose (cf. EC 2.4.1.230, kojibiose phosphorylase).

## Orthologs
nigerose phosphorylase (K18783)

## History
EC 2.4.1.279 created 2012

## References
Nihira T et al. Discovery of nigerose phosphorylase from Clostridium phytofermentans. Appl Microbiol Biotechnol 93:1513-22 (2012) PMID:21808968
